pre-mRNA-splicing factor CDC5/CEF1
KEGG ortholog K12860
Symbol: CDC5L, CDC5, CEF1

Pathways:
  Spliceosome (map03040)

Functional classification:
  KEGG Orthology (KO) > Brite Hierarchies > Protein families: genetic information processing > Spliceosome
  KEGG Orthology (KO) > Brite Hierarchies > Protein families: genetic information processing > DNA repair and recombination proteins
  Spliceosome > Complex B > Other components > Prp19 complex
  Spliceosome > Complex C > Other components > Prp19-CDC5 complex
  DNA repair and recombination proteins > Eukaryotic type > Other factors with a suspected DNA repair function > PSO4 complex

Genes in model organisms:
  Homo sapiens (human): CDC5L
  Mus musculus (house mouse): Cdc5lrt1, Cdc5lrt4, Cdc5lrt5, Cdc5lrt6, Cdc5lrt7, Cdc5lrt8, Cdc5lrt9, Cdc5lrt10, Cdc5l
  Drosophila melanogaster (fruit fly): Cdc5
  Caenorhabditis elegans (nematode): cdc-5L
  Saccharomyces cerevisiae (budding yeast): CEF1
  Arabidopsis thaliana (thale cress): CDC5
  Rattus norvegicus (rat): Cdc5l
  Danio rerio (zebrafish): cdc5l
  Schizosaccharomyces pombe (fission yeast): cdc5
  Oryza sativa japonica (Japanese rice): 4335542

Cross-references:
  COG: COG5147

References:
  Burns CG et al. Evidence that Myb-related CDC5 proteins are required for pre-mRNA splicing. Proc Natl Acad Sci U S A 96:13789-94 (1999) doi:10.1073/pnas.96.24.13789
